L-arginine biosynthesis in Sulfurisphaera tokodaii (strain DSM 16993 / JCM 10545 / NBRC 100140 / 7) (Sulfolobus tokodaii)

Class: Amino-acid biosynthesis

Member: Glutamate--LysW ligase ArgX, gene argX (STK_15050), UniProt Q970U6, EC 6.3.2.-
  [amino-group carrier protein]-C-terminal-L-glutamate + L-glutamate + ATP = [amino-group carrier protein]-C-terminal-gamma-(L-glutamyl)-L-glutamate + ADP + phosphate + H(+) [RHEA:52624]
  Cofactors: Mg(2+)
  Evidence for the pathway: by similarity
Member: [LysW]-aminoadipate semialdehyde/glutamate semialdehyde transaminase, gene lysJ (STK_01910), UniProt Q976K0, EC 2.6.1.118, 2.6.1.124
  [amino-group carrier protein]-C-terminal-gamma-(L-lysyl)-L-glutamate + 2-oxoglutarate = [amino-group carrier protein]-C-terminal-N-(1-carboxy-5-oxopentan-1-yl)-L-glutamine + L-glutamate [RHEA:41952]
  [amino-group carrier protein]-C-terminal-gamma-(L-ornithyl)-L-glutamate + 2-oxoglutarate = [amino-group carrier protein]-C-terminal-gamma-(L-glutamyl-5-semialdehyde)-L-glutamate + L-glutamate [RHEA:52672]
  Cofactors: pyridoxal 5'-phosphate
  Location: Cytoplasm
  Evidence for the pathway: by sequence model
Member: [LysW]-lysine/[LysW]-ornithine hydrolase, gene lysK (STK_01900), UniProt Q976K1, EC 3.5.1.130, 3.5.1.132
  [amino-group carrier protein]-C-terminal-gamma-(L-lysyl)-L-glutamate + H2O = [amino-group carrier protein]-C-terminal-L-glutamate + L-lysine [RHEA:48684]
  [amino-group carrier protein]-C-terminal-gamma-(L-ornithyl)-L-glutamate + H2O = [amino-group carrier protein]-C-terminal-L-glutamate + L-ornithine [RHEA:52676]
  Cofactors: Zn(2+), Co(2+)
  Location: Cytoplasm
  Function: Catalyzes the release of L-lysine from [LysW]-gamma-L-lysine and the release of L-ornithine from [LysW]-L-ornithine.
  Evidence for the pathway: by sequence model
Member: Alpha-aminoadipate/glutamate carrier protein LysW, gene lysW (STK_01925), UniProt Q976J8
  Function: Carrier protein that bears the covalently bound substrates for arginine and lysine biosynthesis; bound L-glutamate is sequentially converted to L-ornithine, while bound alpha-aminoadipate (AAA) is sequentially converted to L-lysine.
Member: [LysW]-L-2-aminoadipate/[LysW]-L-glutamate phosphate reductase, gene lysY (STK_01950), UniProt Q976J5, EC 1.2.1.103, 1.2.1.106
  [amino-group carrier protein]-C-terminal-N-(1-carboxy-5-oxopentan-1-yl)-L-glutamine + phosphate + NADP(+) = [amino-group carrier protein]-C-terminal-N-(1-carboxy-5-phosphooxy-5-oxopentan-1-yl)-L-glutamine + NADPH + H(+) [RHEA:41948]
  [amino-group carrier protein]-C-terminal-gamma-(L-glutamyl-5-semialdehyde)-L-glutamate + phosphate + NADP(+) = [amino-group carrier protein]-C-terminal-gamma-(5-phospho-L-glutamyl)-L-glutamate + NADPH + H(+) [RHEA:52668]
  Location: Cytoplasm
  Evidence for the pathway: by sequence model
Member: [LysW]-aminoadipate/[LysW]-glutamate kinase, gene lysZ (STK_01940), UniProt Q976J6, EC 2.7.2.17, 2.7.2.19
  [amino-group carrier protein]-C-terminal-N-(1,4-dicarboxybutan-1-yl)-L-glutamine + ATP = [amino-group carrier protein]-C-terminal-N-(1-carboxy-5-phosphooxy-5-oxopentan-1-yl)-L-glutamine + ADP [RHEA:41944]
  [amino-group carrier protein]-C-terminal-gamma-(L-glutamyl)-L-glutamate + ATP = [amino-group carrier protein]-C-terminal-gamma-(5-phospho-L-glutamyl)-L-glutamate + ADP [RHEA:52632]
  Location: Cytoplasm
  Evidence for the pathway: by sequence model

Sub-pathway: carbamoyl phosphate from bicarbonate
Step 1 of 1: Carbamoyl phosphate synthase small chain, gene carA (STK_15030), UniProt Q970U8, EC 6.3.5.5
  hydrogencarbonate + L-glutamine + 2 ATP + H2O = carbamoyl phosphate + L-glutamate + 2 ADP + phosphate + 2 H(+) [RHEA:18633]
  L-glutamine + H2O = L-glutamate + NH4(+) [RHEA:15889]
  Function: Small subunit of the glutamine-dependent carbamoyl phosphate synthetase (CPSase). CPSase catalyzes the formation of carbamoyl phosphate from the ammonia moiety of glutamine, carbonate, and phosphate donated by ATP, constituting the first step of 2 biosynthetic pathways, one leading to arginine and/or urea and the other to pyrimidine nucleotides. The small subunit (glutamine amidotransferase) binds and cleaves glutamine to supply the large subunit with the substrate ammonia.
  Evidence for the pathway: by sequence model
Step 1 of 1: Carbamoyl phosphate synthase large chain, gene carB (STK_15040), UniProt Q970U7, EC 6.3.4.16, 6.3.5.5
  hydrogencarbonate + L-glutamine + 2 ATP + H2O = carbamoyl phosphate + L-glutamate + 2 ADP + phosphate + 2 H(+) [RHEA:18633]
  hydrogencarbonate + NH4(+) + 2 ATP = carbamoyl phosphate + 2 ADP + phosphate + 2 H(+) [RHEA:18029]
  Cofactors: Mg(2+), Mn(2+)
  Evidence for the pathway: by sequence model

Sub-pathway: L-arginine from L-ornithine and carbamoyl phosphate
Step 1 of 3: Ornithine carbamoyltransferase, gene argF (STK_12450), UniProt Q971Y3, EC 2.1.3.3
  carbamoyl phosphate + L-ornithine = L-citrulline + phosphate + H(+) [RHEA:19513]
  Location: Cytoplasm
  Function: Reversibly catalyzes the transfer of the carbamoyl group from carbamoyl phosphate (CP) to the N(epsilon) atom of ornithine (ORN) to produce L-citrulline.
  Evidence for the pathway: by sequence model
Step 2 of 3: Argininosuccinate synthase, gene argG (STK_15010), UniProt Q970V0, EC 6.3.4.5
  L-citrulline + L-aspartate + ATP = 2-(N(omega)-L-arginino)succinate + AMP + diphosphate + H(+) [RHEA:10932]
  Location: Cytoplasm
  Evidence for the pathway: by sequence model
Step 3 of 3: Argininosuccinate lyase, gene argH (STK_15020), UniProt Q970U9, EC 4.3.2.1
  2-(N(omega)-L-arginino)succinate = fumarate + L-arginine [RHEA:24020]
  Location: Cytoplasm
  Evidence for the pathway: by sequence model
